# SDHB
Organism: Homo sapiens
Protein name: Succinate dehydrogenase [ubiquinone] iron-sulfur subunit, mitochondrial

Receptors in cell-cell communication lists:
1. SUCNR1 (Succinate receptor 1): listed by Pavlicev 2017